Anaerobic dimethyl sulfoxide reductase chain C (dmsC, b0896, UniProt P18777); also called DMSO reductase anchor subunit

Organism: Escherichia coli K-12 MG1655
Location: Cell inner membrane; Multi-pass membrane protein
General function: Involved in anaerobic electron transport chain
Specific function: Terminal reductase during anaerobic growth on various sulfoxide and N-oxide compounds. DmsC anchors the dmsAB dimer to the membrane and stabilizes it

Reactions:
Menaquinol 8 + Dimethyl sulfoxide + 2 Hydrogen ion + 2 Electron => menaquinone-8 + Dimethyl sulfide + Water + 2 Hydrogen ion
Dimethyl sulfoxide + Menaquinol 8 => Dimethyl sulfide + Water + Menaquinone 8

Metabolites:
2-Demethylmenaquinol 8; 2-Demethylmenaquinone 8; Dimethyl sulfide; Dimethyl sulfoxide; Hydrogen ion; Menaquinol 6; Menaquinol 8; Menaquinone; Trimethylamine; Trimethylamine N-Oxide; Water

Gene Ontology:
Component: cell part; integral to membrane; intrinsic to membrane; membrane part
Process: anaerobic electron transport chain; cellular metabolic process; electron transport chain; generation of precursor metabolites and energy; metabolic process; respiratory electron transport chain

References:
PMID 3062312, PMID 9278503, PMID 15919996, PMID 16738553, PMID 8905232, PMID 2170332, PMID 8429002